Lysine biosynthesis in Zea mays
Subsystem of Published model iRS1563, a genome-scale metabolic model of Zea mays. It holds 8 reactions and 10 genes.
The model file names no subsystems; reactions are grouped by the subsystem or pathway that their identifiers have in BiGG, VMH, KEGG or MetaCyc, so a group may be only a fragment of its pathway.

reaction | equation | compartment | EC | gene rule | PMID
R00715_c: N6-(L-1,3-Dicarboxypropyl)-L-lysine:NAD+ oxidoreductase (L-lysine-forming) | H2O + NAD+ + N6-(L-1,3-Dicarboxypropyl)-L-lysine <=> NADH + 2-Oxoglutarate + L-Lysine + 5 H+ | cytoplasm | - | LOC100274119 | -
R01939_c: L-2-aminoadipate:2-oxoglutarate aminotransferase | 2-Oxoglutarate + L-2-Aminoadipate <=> L-Glutamate + 2-Oxoadipate | cytoplasm | - | LOC103627785 and LOC103627785 | -
R07613_c: LL-2,6-diaminoheptanedioate:2-oxoglutarate aminotransferase | 2-Oxoglutarate + LL-2,6-Diaminoheptanedioate <=> H2O + L-Glutamate + 3 H+ + 2,3,4,5-Tetrahydrodipicolinate | cytoplasm | - | LOC100381818 or AC191387.3_FG009 | -
R02735_c: LL-2,6-Diaminoheptanedioate 2-epimerase | LL-2,6-Diaminoheptanedioate <=> meso-2,6-Diaminoheptanedioate | cytoplasm | - | LOC103647708 or LOC103647708 or LOC100216599 | -
R00451_c: meso-2,6-diaminoheptanedioate carboxy-lyase (L-lysine-forming) | meso-2,6-Diaminoheptanedioate => CO2 + L-Lysine + H+ | cytoplasm | - | CAR70074 | -
R04198_c: 2,3,4,5-Tetrahydrodipicolinate:NAD+ oxidoreductase | NADH + H+ + L-2,3-Dihydrodipicolinate => NAD+ + 2,3,4,5-Tetrahydrodipicolinate | cytoplasm | - | LOC100191282 | -
R04199_c: 2,3,4,5-Tetrahydrodipicolinate:NADP+ oxidoreductase | NADPH + H+ + L-2,3-Dihydrodipicolinate => NADP+ + 2,3,4,5-Tetrahydrodipicolinate | cytoplasm | - | AC199782.5_FG002 | -
R07613_p: LL-2,6-diaminoheptanedioate:2-oxoglutarate aminotransferase | 2-Oxoglutarate + LL-2,6-Diaminoheptanedioate <=> H2O + L-Glutamate + 3 H+ + 2,3,4,5-Tetrahydrodipicolinate | plastid | - | LOC103630432 | -